Reaction: acetyl-CoA:D-glucosamine N-acetyltransferase
KEGG reaction R01204

[Equation]
Acetyl-CoA + D-Glucosamine <=> CoA + N-Acetyl-D-glucosamine

[Compounds]
  CoA (C00010, C21H36N7O16P3S)
  Acetyl-CoA (C00024, C23H38N7O17P3S)
  N-Acetyl-D-glucosamine (C00140, C8H15NO6)
  D-Glucosamine (C00329, C6H13NO5)

[Substrate-product pairs]
  CoA / Acetyl-CoA (RC00004)
  N-Acetyl-D-glucosamine / D-Glucosamine (RC00166)

[Pathways]
  Amino sugar and nucleotide sugar metabolism (map00520)
  Metabolic pathways (map01100)

[Enzymes]
  glucosamine N-acetyltransferase (EC 2.3.1.3)

[Cross-references]
  RHEA: 21335
